Ligand: nimesulide
Type: synthetic organic, approved drug

Targets:
B0AT1 [Slc6a19] (inhibitor, inhibition; pIC50 4.6; rat; PMID 24704252)
COX-1 [PTGS1] (inhibitor, inhibition; pIC50 4.8; human; PMID 15993594)
COX-2 [PTGS2] (inhibitor, inhibition; pIC50 6.2; human; PMID 15993594)